A KEGG ortholog group

Reactions catalysed:
- Methanol + 2 Ferricytochrome cL <=> Formaldehyde + 2 Ferrocytochrome cL + 2 H+ (R01146)

Pathways:
- Methane metabolism (map00680)
- Metabolic pathways (map01100)
- Microbial metabolism in diverse environments (map01120)

Modules:
- Methane oxidation, methanotroph, methane => formaldehyde (M00174)

Functional classification:
- Enzymes > 1. Oxidoreductases > 1.1  Acting on the CH-OH group of donors > 1.1.2  With a cytochrome as acceptor > 1.1.2.10  this ortholog

This ortholog is lanthanide-dependent methanol dehydrogenase.
KEGG ortholog K23995
Symbol: xoxF
EC: 1.1.2.10

Cross-references:
- COG: COG4993

References:
- Hibi Y et al. Molecular structure of La3+-induced methanol dehydrogenase-like protein in Methylobacterium radiotolerans. J Biosci Bioeng 111:547-9 (2011) doi:10.1016/j.jbiosc.2010.12.017
